Pik3cd-Pik3r2-Trat1 complex
Organism: Mus musculus
Source: CORUM 5.0

Subunits:
1. Pik3cd
2. Pik3r2
3. Trat1